EC 1.2.1.70: glutamyl-tRNA reductase (part 2 of 2)

- Methanococcus maripaludis (strain C7 / ATCC BAA-1331): hemA (A6VI77)
- Methanococcus maripaludis (strain DSM 14266 / JCM 13030 / NBRC 101832 / S2 / LL): hemA (Q6M130)
- Methanococcus vannielii (strain ATCC 35089 / DSM 1224 / JCM 13029 / OCM 148 / SB): hemA (A6UR78)
- Methanocorpusculum labreanum (strain ATCC 43576 / DSM 4855 / Z): hemA (A2SQU1)
- Methanoculleus marisnigri (strain ATCC 35101 / DSM 1498 / JR1): hemA (A3CU63)
- Methanopyrus kandleri (strain AV19 / DSM 6324 / JCM 9639 / NBRC 100938): hemA (Q9UXR8)
- Methanoregula boonei (strain DSM 21154 / JCM 14090 / 6A8): hemA (A7I7P5)
- Methanosarcina acetivorans (strain ATCC 35395 / DSM 2834 / JCM 12185 / C2A): hemA (Q8TT60)
- Methanosarcina barkeri (strain Fusaro / DSM 804): hemA (Q46CH3)
- Methanosarcina mazei (strain ATCC BAA-159 / DSM 3647 / Goe1 / Go1 / JCM 11833 / OCM 88) (Methanosarcina frisia): hemA (Q8PW60)
- Methanosphaera stadtmanae (strain ATCC 43021 / DSM 3091 / JCM 11832 / MCB-3): hemA (Q2NEH4)
- Methanospirillum hungatei JF-1 (strain ATCC 27890 / DSM 864 / NBRC 100397 / JF-1): hemA (Q2FTL0)
- Methanothermobacter marburgensis (strain ATCC BAA-927 / DSM 2133 / JCM 14651 / NBRC 100331 / OCM 82 / Marburg) (Methanobacterium thermoautotrophicum): hemA (P42809)
- Methanothermobacter thermautotrophicus (strain ATCC 29096 / DSM 1053 / JCM 10044 / NBRC 100330 / Delta H) (Methanobacterium thermoautotrophicum): hemA (O27093)
- Methanothrix thermoacetophila (strain DSM 6194 / JCM 14653 / NBRC 101360 / PT) (Methanosaeta thermophila): hemA (A0B577)
- Methylibium petroleiphilum (strain ATCC BAA-1232 / LMG 22953 / PM1): hemA (A2SD47)
- Methylobacillus flagellatus (strain ATCC 51484 / DSM 6875 / VKM B-1610 / KT): hemA (Q1GYE9)
- Methylococcus capsulatus (strain ATCC 33009 / NCIMB 11132 / Bath): hemA (Q60A20)
- Micrococcus luteus (strain ATCC 4698 / DSM 20030 / JCM 1464 / CCM 169 / CCUG 5858 / IAM 1056 / NBRC 3333 / NCIMB 9278 / NCTC 2665 / VKM Ac-2230) (Micrococcus lysodeikticus): hemA (C5CB93)
- Microcystis aeruginosa (strain NIES-843 / IAM M-2473): hemA (B0JKN4)
- Moorella thermoacetica (strain ATCC 39073 / JCM 9320): hemA (Q2RJ25)
- Mycobacterium avium (strain 104): hemA (A0QLI1)
- Mycobacterium bovis (strain ATCC BAA-935 / AF2122/97): hemA (P64329)
- Mycobacterium bovis (strain BCG / Pasteur 1173P2): hemA (A1KFY5)
- Mycobacterium bovis (strain BCG / Tokyo 172 / ATCC 35737 / TMC 1019): hemA (C1AKI9)
- Mycobacterium leprae (strain TN): hemA (P46724)
- Mycobacterium sp. (strain JLS): hemA (A3PUA3)
- Mycobacterium sp. (strain KMS): hemA (A1UAP7)
- Mycobacterium sp. (strain MCS): hemA (Q1BE87)
- Mycobacterium tuberculosis (strain ATCC 25177 / H37Ra): hemA (A5TZN9)
- Mycobacterium tuberculosis (strain ATCC 25618 / H37Rv): hemA (P9WMP7)
- Mycobacterium tuberculosis (strain CDC 1551 / Oshkosh): hemA (P9WMP6)
- Mycobacterium ulcerans (strain Agy99): hemA (A0PW28)
- Mycobacteroides abscessus (strain ATCC 19977 / DSM 44196 / CCUG 20993 / CIP 104536 / JCM 13569 / NCTC 13031 / TMC 1543 / L948) (Mycobacterium abscessus): hemA (B1MHI6)
- Mycolicibacterium gilvum (strain PYR-GCK) (Mycobacterium gilvum (strain PYR-GCK)): hemA (A4T341)
- Mycolicibacterium paratuberculosis (strain ATCC BAA-968 / K-10) (Mycobacterium paratuberculosis): hemA (Q73SS1)
- Mycolicibacterium smegmatis (strain ATCC 700084 / mc(2)155) (Mycobacterium smegmatis): hemA (A0QR17)
- Mycolicibacterium vanbaalenii (strain DSM 7251 / JCM 13017 / BCRC 16820 / KCTC 9966 / NRRL B-24157 / PYR-1) (Mycobacterium vanbaalenii): hemA (A1T3D2)
- Myxococcus xanthus (strain DK1622): hemA (Q1D8Z9)
- Natranaerobius thermophilus (strain ATCC BAA-1301 / DSM 18059 / JW/NM-WN-LF): hemA (B2A1G4)
- Natronomonas pharaonis (strain ATCC 35678 / DSM 2160 / CIP 103997 / JCM 8858 / NBRC 14720 / NCIMB 2260 / Gabara) (Halobacterium pharaonis): hemA (Q3ING1)
- Neisseria gonorrhoeae (strain ATCC 700825 / FA 1090): hemA (Q9ZHD6)
- Neisseria gonorrhoeae (strain NCCP11945): hemA (B4RNE5)
- Neisseria meningitidis serogroup A / serotype 4A (strain DSM 15465 / Z2491): hemA (P0A0T7)
- Neisseria meningitidis serogroup B (strain ATCC BAA-335 / MC58): hemA (P56994)
- Neisseria meningitidis serogroup C: hemA (P0A0T8)
- Neisseria meningitidis serogroup C (strain 053442): hemA (A9M2B8)
- Neisseria meningitidis serogroup C / serotype 2a (strain ATCC 700532 / DSM 15464 / FAM18): hemA (A1KSI5)
- Nitratidesulfovibrio vulgaris (strain ATCC 29579 / DSM 644 / CCUG 34227 / NCIMB 8303 / VKM B-1760 / Hildenborough) (Desulfovibrio vulgaris): hemA (Q72C23)
- Nitratidesulfovibrio vulgaris (strain DP4) (Desulfovibrio vulgaris): hemA (A1VDW9)
- Nitratidesulfovibrio vulgaris (strain DSM 19637 / Miyazaki F) (Desulfovibrio vulgaris): hemA (Q9KW52)
- Nitratiruptor sp. (strain SB155-2): hemA (A6Q3S5)
- Nitrosococcus oceani (strain ATCC 19707 / BCRC 17464 / JCM 30415 / NCIMB 11848 / C-107): hemA (Q3JDR3)
- Nitrosomonas europaea (strain ATCC 19718 / CIP 103999 / KCTC 2705 / NBRC 14298): hemA (Q82TH3)
- Nitrosomonas eutropha (strain DSM 101675 / C91 / Nm57): hemA (Q0AHU2)
- Nitrosospira multiformis (strain ATCC 25196 / NCIMB 11849 / C 71): hemA (Q2Y5P2)
- Nocardia farcinica (strain IFM 10152): hemA (Q5YP69)
- Nocardioides sp. (strain ATCC BAA-499 / JS614): hemA1 (A1SE01), hemA2 (A1SI37)
- Nostoc punctiforme (strain ATCC 29133 / PCC 73102): hemA (B2J5E4)
- Nostoc sp. (strain PCC 7120 / SAG 25.82 / UTEX 2576): hemA (O08393)
- Oceanobacillus iheyensis (strain DSM 14371 / CIP 107618 / JCM 11309 / KCTC 3954 / HTE831): hemA (Q8EPM7)
- Oleidesulfovibrio alaskensis (strain ATCC BAA-1058 / DSM 17464 / G20) (Desulfovibrio alaskensis): hemA (Q30ZS4)
- Oryza sativa subsp. indica (Rice): OsI_033071 (A2Z928)
- Oryza sativa subsp. japonica (Rice): Os10g0502400 (P0C587)
- Paenarthrobacter aurescens (strain TC1): hemA (A1R8A6)
- Paenibacillus macerans (Bacillus macerans): hemA (O69108)
- Paraburkholderia phymatum (strain DSM 17167 / CIP 108236 / LMG 21445 / STM815) (Burkholderia phymatum): hemA (B2JHK7)
- Paraburkholderia phytofirmans (strain DSM 17436 / LMG 22146 / PsJN) (Burkholderia phytofirmans): hemA (B2SZ26)
- Paraburkholderia xenovorans (strain LB400): hemA (Q13TU3)
- Paracidovorax citrulli (strain AAC00-1) (Acidovorax citrulli): hemA (A1TTC3)
- Parafrankia sp. (strain EAN1pec): hemA (A8LDG7)
- Parasynechococcus marenigrum (strain WH8102): hemA (Q7U769)
- Pasteurella multocida (strain Pm70): hemA (P95525)
- Pectobacterium atrosepticum (strain SCRI 1043 / ATCC BAA-672) (Erwinia carotovora subsp. atroseptica): hemA (Q6D552)
- Pectobacterium carotovorum subsp. carotovorum (strain PC1): hemA (C6DHY2)
- Pelobacter propionicus (strain DSM 2379 / NBRC 103807 / OttBd1): hemA (A1AUE9)
- Pelodictyon phaeoclathratiforme (strain DSM 5477 / BU-1): hemA (B4SFI3)
- Pelotomaculum thermopropionicum (strain DSM 13744 / JCM 10971 / SI): hemA (A5D3L4)
- Persephonella marina (strain DSM 14350 / EX-H1): hemA (C0QS44)
- Photobacterium profundum (strain SS9): hemA (Q6LNB3)
- Photorhabdus laumondii subsp. laumondii (strain DSM 15139 / CIP 105565 / TT01) (Photorhabdus luminescens subsp. laumondii): hemA (Q7N587)
- Picosynechococcus sp. (strain ATCC 27264 / PCC 7002 / PR-6) (Agmenellum quadruplicatum): hemA (B1XLK6)
- Picrophilus torridus (strain ATCC 700027 / DSM 9790 / JCM 10055 / NBRC 100828 / KAW 2/3): hemA (Q6L0J9)
- Polaromonas naphthalenivorans (strain CJ2): hemA (A1VKB7)
- Polaromonas sp. (strain JS666 / ATCC BAA-500): hemA (Q12F85)
- Polynucleobacter asymbioticus (strain DSM 18221 / CIP 109841 / QLW-P1DMWA-1) (Polynucleobacter necessarius subsp. asymbioticus): hemA (A4SV44)
- Priestia megaterium (Bacillus megaterium): hemA (Q8GCB0)
- Prochlorococcus marinus (strain AS9601): hemA (A2BQQ3)
- Prochlorococcus marinus (strain MIT 9211): hemA (A9BAR3)
- Prochlorococcus marinus (strain MIT 9215): hemA (A8G4E6)
- Prochlorococcus marinus (strain MIT 9301): hemA (A3PCH6)
- Prochlorococcus marinus (strain MIT 9303): hemA (A2CAB8)
- Prochlorococcus marinus (strain MIT 9312): hemA (Q31BA9)
- Prochlorococcus marinus (strain MIT 9313): hemA (Q7V809)
- Prochlorococcus marinus (strain MIT 9515): hemA (A2BW63)
- Prochlorococcus marinus (strain NATL1A): hemA (A2C1K4)
- Prochlorococcus marinus (strain NATL2A): hemA (Q46LG2)
- Prochlorococcus marinus (strain SARG / CCMP1375 / SS120): hemA (Q7VCA1)
- Prochlorococcus marinus subsp. pastoris (strain CCMP1986 / NIES-2087 / MED4): hemA (Q7V1T7)
- Prosthecochloris aestuarii (strain DSM 271 / SK 413): hemA (B4S921)
- Proteus mirabilis (strain HI4320): hemA (B4EVR6)
- Protochlamydia amoebophila (strain UWE25): hemA (Q6MEC8)
- Pseudarthrobacter chlorophenolicus (strain ATCC 700700 / DSM 12829 / CIP 107037 / JCM 12360 / KCTC 9906 / NCIMB 13794 / A6) (Arthrobacter chlorophenolicus): hemA (B8HBS2)
- Pseudoalteromonas atlantica (strain T6c / ATCC BAA-1087): hemA (Q15SQ8)
- Pseudoalteromonas translucida (strain TAC 125): hemA (Q3IK96)
- Pseudomonas aeruginosa (strain ATCC 15692 / DSM 22644 / CIP 104116 / JCM 14847 / LMG 12228 / 1C / PRS 101 / PAO1): hemA (P42807)
- Pseudomonas aeruginosa (strain LESB58): hemA (B7V0L2)
- Pseudomonas aeruginosa (strain UCBPP-PA14): hemA (Q02G08)
- Pseudomonas entomophila (strain DSM 28517 / CCUG 61470 / CECT 7985 / L48): hemA (Q1IEX2)
- Pseudomonas fluorescens (strain ATCC BAA-477 / NRRL B-23932 / Pf-5): hemA (Q4K694)
- Pseudomonas fluorescens (strain Pf0-1): hemA (Q3K6W8)
- Pseudomonas fluorescens (strain SBW25): hemA (C3KDC5)
- Pseudomonas paraeruginosa (strain DSM 24068 / PA7) (Pseudomonas aeruginosa (strain PA7)): hemA (A6VC62)
- Pseudomonas putida (strain ATCC 47054 / DSM 6125 / CFBP 8728 / NCIMB 11950 / KT2440): hemA (Q88PW6)
- Pseudomonas putida (strain ATCC 700007 / DSM 6899 / JCM 31910 / BCRC 17059 / LMG 24140 / F1): hemA (A5VYG4)
- Pseudomonas putida (strain GB-1): hemA (B0KNE3)
- Pseudomonas putida (strain W619): hemA (B1JEP7)
- Pseudomonas savastanoi pv. phaseolicola (strain 1448A / Race 6) (Pseudomonas syringae pv. phaseolicola (strain 1448A / Race 6)): hemA (Q48MV5)
- Pseudomonas syringae pv. syringae (strain B728a): hemA (Q4ZXW8)
- Pseudomonas syringae pv. tomato (strain ATCC BAA-871 / DC3000): hemA (Q888C2)
- Psychrobacter arcticus (strain DSM 17307 / VKM B-2377 / 273-4): hemA (Q4FVA9)
- Psychrobacter cryohalolentis (strain ATCC BAA-1226 / DSM 17306 / VKM B-2378 / K5): hemA (Q1QED0)
- Psychrobacter sp. (strain PRwf-1): hemA (A5WC75)
- Psychromonas ingrahamii (strain DSM 17664 / CCUG 51855 / 37): hemA (A1SV88)
- Pyrobaculum aerophilum (strain ATCC 51768 / DSM 7523 / JCM 9630 / CIP 104966 / NBRC 100827 / IM2): hemA (Q8ZYV6)
- Pyrobaculum arsenaticum (strain DSM 13514 / JCM 11321 / PZ6): hemA1 (A4WJE1), hemA2 (A4WN38)
- Pyrobaculum calidifontis (strain DSM 21063 / JCM 11548 / VA1): hemA1 (A3MW83), hemA2 (A3MXT2)
- Pyrobaculum islandicum (strain DSM 4184 / JCM 9189 / GEO3): hemA (A1RQP7)
- Pyrobaculum neutrophilum (strain DSM 2338 / JCM 9278 / NBRC 100436 / V24Sta) (Thermoproteus neutrophilus): hemA (B1YBN0)
- Ralstonia nicotianae (strain ATCC BAA-1114 / GMI1000) (Ralstonia solanacearum): hemA (Q8XVD1)
- Renibacterium salmoninarum (strain ATCC 33209 / DSM 20767 / JCM 11484 / NBRC 15589 / NCIMB 2235): hemA (A9WPH1)
- Rhodococcus erythropolis (strain PR4 / NBRC 100887): hemA (C0ZUV4)
- Rhodococcus jostii (strain RHA1): hemA (Q0SF26)
- Rhodococcus opacus (strain B4): hemA (C1AZ44)
- Rhodopirellula baltica (strain DSM 10527 / NCIMB 13988 / SH1): hemA (Q7UKZ2)
- Rhodospirillum rubrum (strain ATCC 11170 / ATH 1.1.1 / DSM 467 / LMG 4362 / NCIMB 8255 / S1): hemA (Q2RWE2)
- Rippkaea orientalis (strain PCC 8801 / RF-1) (Cyanothece sp. (strain PCC 8801)): hemA (B7K1R5)
- Roseiflexus castenholzii (strain DSM 13941 / HLO8): hemA (A7NKU4)
- Roseiflexus sp. (strain RS-1): hemA (A5UU33)
- Rubrobacter xylanophilus (strain DSM 9941 / JCM 11954 / NBRC 16129 / PRD-1): hemA (Q1AUK2)
- Ruminiclostridium josui (Clostridium josui): hemA (Q59292)
- Ruthia magnifica subsp. Calyptogena magnifica: hemA (A1AX01)
- Saccharolobus islandicus (strain L.S.2.15 / Lassen #1) (Sulfolobus islandicus): hemA (C3MJ24)
- Saccharolobus islandicus (strain M.14.25 / Kamchatka #1) (Sulfolobus islandicus): hemA (C3MYE2)
- Saccharolobus islandicus (strain M.16.27) (Sulfolobus islandicus): hemA (C3MZS1)
- Saccharolobus islandicus (strain M.16.4 / Kamchatka #3) (Sulfolobus islandicus): hemA (C4KJ02)
- Saccharolobus islandicus (strain Y.G.57.14 / Yellowstone #1) (Sulfolobus islandicus): hemA (C3N844)
- Saccharolobus islandicus (strain Y.N.15.51 / Yellowstone #2) (Sulfolobus islandicus): hemA (C3NF67)
- Saccharolobus solfataricus (strain ATCC 35092 / DSM 1617 / JCM 11322 / P2) (Sulfolobus solfataricus): hemA (Q980U7)
- Saccharophagus degradans (strain 2-40 / ATCC 43961 / DSM 17024): hemA (Q21FM2)
- Saccharopolyspora erythraea (strain ATCC 11635 / DSM 40517 / JCM 4748 / NBRC 13426 / NCIMB 8594 / NRRL 2338): hemA (A4FPY4)
- Salinibacter ruber (strain DSM 13855 / M31): hemA (Q2S2A5)
- Salinispora arenicola (strain CNS-205): hemA (A8LZI9)
- Salinispora tropica (strain ATCC BAA-916 / DSM 44818 / JCM 13857 / NBRC 105044 / CNB-440): hemA (A4X1U1)
- Salmonella agona (strain SL483): hemA (B5F4H5)
- Salmonella arizonae (strain ATCC BAA-731 / CDC346-86 / RSK2980): hemA (A9MPA0)
- Salmonella choleraesuis (strain SC-B67): hemA (Q57NN4)
- Salmonella dublin (strain CT_02021853): hemA (B5FU18)
- Salmonella enteritidis PT4 (strain P125109): hemA (B5R3J8)
- Salmonella gallinarum (strain 287/91 / NCTC 13346): hemA (B5R923)
- Salmonella heidelberg (strain SL476): hemA (B4TKA5)
- Salmonella newport (strain SL254): hemA (B4SUG3)
- Salmonella paratyphi A (strain AKU_12601): hemA (B5BI74)
- Salmonella paratyphi A (strain ATCC 9150 / SARB42): hemA (Q5PCR0)
- Salmonella paratyphi B (strain ATCC BAA-1250 / SPB7): hemA (A9MW03)
- Salmonella schwarzengrund (strain CVM19633): hemA (B4TXU3)
- Salmonella typhi: hemA (P0A1Q7)
- Salmonella typhimurium (strain LT2 / SGSC1412 / ATCC 700720): hemA (P0A1Q6)
- Serratia proteamaculans (strain 568): hemA (A8GDA2)
- Shewanella amazonensis (strain ATCC BAA-1098 / SB2B): hemA (A1S8R3)
- Shewanella baltica (strain OS155 / ATCC BAA-1091): hemA (A3D0G0)
- Shewanella baltica (strain OS185): hemA (A6WSF1)
- Shewanella baltica (strain OS195): hemA (A9L2D5)
- Shewanella baltica (strain OS223): hemA (B8E816)
- Shewanella denitrificans (strain OS217 / ATCC BAA-1090 / DSM 15013): hemA (Q12QR9)
- Shewanella frigidimarina (strain NCIMB 400): hemA (Q087I5)
- Shewanella halifaxensis (strain HAW-EB4): hemA (B0TR28)
- Shewanella loihica (strain ATCC BAA-1088 / PV-4): hemA (A3QH31)
- Shewanella oneidensis (strain ATCC 700550 / JCM 31522 / CIP 106686 / LMG 19005 / NCIMB 14063 / MR-1): hemA (Q8EAR2)
- Shewanella pealeana (strain ATCC 700345 / ANG-SQ1): hemA (A8H7A6)
- Shewanella piezotolerans (strain WP3 / JCM 13877): hemA (B8CQV3)
- Shewanella putrefaciens (strain CN-32 / ATCC BAA-453): hemA (A4Y3J7)
- Shewanella sediminis (strain HAW-EB3): hemA (A8FYZ1)
- Shewanella sp. (strain ANA-3): hemA (A0KT87)
- Shewanella sp. (strain MR-4): hemA (Q0HFC7)
- Shewanella sp. (strain MR-7): hemA (Q0HYK9)
- Shewanella sp. (strain W3-18-1): hemA (A1RNE2)
- Shewanella woodyi (strain ATCC 51908 / MS32): hemA (B1KDU4)
- Shigella boydii serotype 18 (strain CDC 3083-94 / BS512): hemA (B2TZV8)
- Shigella boydii serotype 4 (strain Sb227): hemA (Q31ZQ3)
- Shigella dysenteriae serotype 1 (strain Sd197): hemA (Q32GZ7)
- Shigella flexneri: hemA (Q83RP1)
- Shigella flexneri serotype 5b (strain 8401): hemA (Q0T5I5)
- Shigella sonnei (strain Ss046): hemA (Q3Z0S8)
- Shouchella clausii (strain KSM-K16) (Alkalihalobacillus clausii): hemA (Q5WEP3)
- Sodalis glossinidius (strain morsitans): hemA (Q2NRS3)
- Solibacter usitatus (strain Ellin6076): hemA (Q022E5)
- Solidesulfovibrio magneticus (strain ATCC 700980 / DSM 13731 / RS-1) (Desulfovibrio magneticus): hemA (C4XPF2)
- Sorangium cellulosum (strain So ce56) (Polyangium cellulosum (strain So ce56)): hemA (A9FDP5)
- Staphylococcus aureus (strain COL): hemA (Q5HFA0)
- Staphylococcus aureus (strain JH1): hemA (A6U2E0)
- Staphylococcus aureus (strain JH9): hemA (A5ITJ7)
- Staphylococcus aureus (strain MRSA252): hemA (Q6GG33)
- Staphylococcus aureus (strain MSSA476): hemA (Q6G8Q3)
- Staphylococcus aureus (strain MW2): hemA (P64332)
- Staphylococcus aureus (strain Mu3 / ATCC 700698): hemA (A7X393)
- Staphylococcus aureus (strain Mu50 / ATCC 700699): hemA (P64330)
- Staphylococcus aureus (strain N315): hemA (P64331)
- Staphylococcus aureus (strain NCTC 8325 / PS 47): hemA (Q2FXQ9)
- Staphylococcus aureus (strain Newman): hemA (A6QHK6)
- Staphylococcus aureus (strain USA300 / TCH1516): hemA (A8Z2J3)
- Staphylococcus aureus (strain USA300): hemA (Q2FG64)
- Staphylococcus aureus (strain bovine RF122 / ET3-1): hemA (Q2YTB7)
- Staphylococcus carnosus (strain TM300): hemA (B9DND0)
- Staphylococcus epidermidis (strain ATCC 12228 / FDA PCI 1200): hemA (Q8CNY6)
- Staphylococcus epidermidis (strain ATCC 35984 / DSM 28319 / BCRC 17069 / CCUG 31568 / BM 3577 / RP62A): hemA (Q5HNN1)
- Staphylococcus haemolyticus (strain JCSC1435): hemA (Q4L711)
- Staphylococcus saprophyticus subsp. saprophyticus (strain ATCC 15305 / DSM 20229 / NCIMB 8711 / NCTC 7292 / S-41): hemA (Q49YA4)
- Stenotrophomonas maltophilia (strain K279a): hemA (B2FQ15)
- Stenotrophomonas maltophilia (strain R551-3): hemA (B4SKS9)
- Streptococcus sanguinis (strain SK36): hemA (A3CL77)
- Streptomyces avermitilis (strain ATCC 31267 / DSM 46492 / JCM 5070 / NBRC 14893 / NCIMB 12804 / NRRL 8165 / MA-4680): hemA (Q82E77)
- Streptomyces coelicolor (strain ATCC BAA-471 / A3(2) / M145): hemA (Q9WX15)
- Stutzerimonas stutzeri (strain A1501) (Pseudomonas stutzeri): hemA (A4VPC0)
- Sulfolobus acidocaldarius (strain ATCC 33909 / DSM 639 / JCM 8929 / NBRC 15157 / NCIMB 11770): hemA (Q4JAM9)
- Sulfurihydrogenibium sp. (strain YO3AOP1): hemA (B2V771)
- Sulfurimonas denitrificans (strain ATCC 33889 / DSM 1251) (Thiomicrospira denitrificans (strain ATCC 33889 / DSM 1251)): hemA (Q30S94)
- Sulfurisphaera tokodaii (strain DSM 16993 / JCM 10545 / NBRC 100140 / 7) (Sulfolobus tokodaii): hemA (Q976H4)
- Sulfurovum sp. (strain NBC37-1): hemA (A6Q7Y8)
- Synechococcus elongatus (strain ATCC 33912 / PCC 7942 / FACHB-805) (Anacystis nidulans R2): hemA (Q31QY3)
- Synechococcus sp. (strain ATCC 27144 / PCC 6301 / SAUG 1402/1) (Anacystis nidulans): hemA (Q5N3B4)
- Synechococcus sp. (strain CC9311): hemA (Q0I9I2)
- Synechococcus sp. (strain CC9605): hemA (Q3AK73)
- Synechococcus sp. (strain CC9902): hemA (Q3AXK4)
- Synechococcus sp. (strain JA-2-3B'a(2-13)) (Cyanobacteria bacterium Yellowstone B-Prime): hemA (Q2JJG8)
- Synechococcus sp. (strain JA-3-3Ab) (Cyanobacteria bacterium Yellowstone A-Prime): hemA (Q2JWU6)
- Synechococcus sp. (strain RCC307): hemA (A5GTE8)
- Synechococcus sp. (strain WH7803): hemA (A5GLB0)
- Synechocystis sp. (strain ATCC 27184 / PCC 6803 / Kazusa): hemA (P28463)
- Syntrophobacter fumaroxidans (strain DSM 10017 / MPOB): hemA (A0LIM5)
- Syntrophotalea carbinolica (strain DSM 2380 / NBRC 103641 / GraBd1) (Pelobacter carbinolicus): hemA (Q3A008)
- Syntrophus aciditrophicus (strain SB): hemA (Q2LQU3)
- Teredinibacter turnerae (strain ATCC 39867 / T7901): hemA (C5BSZ7)
- Thermobifida fusca (strain YX): hemA (Q47LA6)
- Thermodesulfovibrio yellowstonii (strain ATCC 51303 / DSM 11347 / YP87): hemA (B5YJZ3)
- Thermomicrobium roseum (strain ATCC 27502 / DSM 5159 / P-2): hemA (B9L0Q1)
- Thermoplasma acidophilum (strain ATCC 25905 / DSM 1728 / JCM 9062 / NBRC 15155 / AMRC-C165): hemA (Q9HKR0)
- Thermoplasma volcanium (strain ATCC 51530 / DSM 4299 / JCM 9571 / NBRC 15438 / GSS1): hemA (Q97B68)
- Thermosipho melanesiensis (strain DSM 12029 / CIP 104789 / BI429): hemA (A6LKW9)
- Thermosynechococcus vestitus (strain NIES-2133 / IAM M-273 / BP-1): hemA (Q8DI53)
- Thermus thermophilus (strain ATCC 27634 / DSM 579 / HB8): hemA (Q5SI68)
- Thermus thermophilus (strain ATCC BAA-163 / DSM 7039 / HB27): hemA (Q72IJ0)
- Thiobacillus denitrificans (strain ATCC 25259 / T1): hemA (Q3SG11)
- Trichlorobacter lovleyi (strain ATCC BAA-1151 / DSM 17278 / SZ) (Geobacter lovleyi): hemA (B3E2H8)
- Trichodesmium erythraeum (strain IMS101): hemA (Q117I4)
- Trichormus variabilis (strain ATCC 29413 / PCC 7937) (Anabaena variabilis): hemA (Q3M6T2)
- Tropheryma whipplei (strain TW08/27) (Whipple's bacillus): hemA (Q83H91)
- Tropheryma whipplei (strain Twist) (Whipple's bacillus): hemA (Q83FI9)
- Verminephrobacter eiseniae (strain EF01-2): hemA (A1WI55)
- Vesicomyosocius okutanii subsp. Calyptogena okutanii (strain HA): hemA (A5CW97)
- Vibrio atlanticus (strain LGP32) (Vibrio splendidus (strain Mel32)): hemA (B7VKH2)
- Vibrio campbellii (strain ATCC BAA-1116): hemA (A7MY81)
- Vibrio cholerae serotype O1 (strain ATCC 39315 / El Tor Inaba N16961): hemA (Q9KQ24)
- Vibrio cholerae serotype O1 (strain ATCC 39541 / Classical Ogawa 395 / O395): hemA (A5F697)
- Vibrio cholerae serotype O1 (strain M66-2): hemA (C3LPI5)
- Vibrio parahaemolyticus serotype O3:K6 (strain RIMD 2210633): hemA (Q87RN5)
- Vibrio vulnificus (strain CMCP6): hemA (Q8DFF8)
- Vibrio vulnificus (strain YJ016): hemA (Q7MMY7)
- Wigglesworthia glossinidia brevipalpis: hemA (Q8D2K8)
- Wolinella succinogenes (strain ATCC 29543 / DSM 1740 / CCUG 13145 / JCM 31913 / LMG 7466 / NCTC 11488 / FDC 602W) (Vibrio succinogenes): hemA (Q7MBG5)
- Xanthomonas campestris pv. campestris (strain 8004): hemA (Q4URB7)
- Xanthomonas campestris pv. campestris (strain ATCC 33913 / DSM 3586 / NCPPB 528 / LMG 568 / P 25): hemA (Q8PC67)
- Xanthomonas campestris pv. campestris (strain B100): hemA (B0RUA4)
- Xanthomonas citri pv. citri (strain 306): hemA (Q8PNU4)
- Xanthomonas euvesicatoria pv. vesicatoria (strain 85-10) (Xanthomonas campestris pv. vesicatoria): hemA (Q3BX06)
- Xanthomonas oryzae pv. oryzae (strain KACC10331 / KXO85): hemA (Q5GWR0)
- Xanthomonas oryzae pv. oryzae (strain MAFF 311018): hemA (Q2NZW3)
- Xanthomonas oryzae pv. oryzae (strain PXO99A): hemA (B2SQN6)
- Xanthomonas phaseoli pv. phaseoli (Xanthomonas campestris pv. phaseoli): hemA (P42808)
- Xylella fastidiosa (strain 9a5c): hemA (Q9PA72)
- Xylella fastidiosa (strain M12): hemA (B0U5Z2)
- Xylella fastidiosa (strain M23): hemA (B2IA84)
- Xylella fastidiosa (strain Temecula1 / ATCC 700964): hemA (Q87A18)
- Yersinia enterocolitica serotype O:8 / biotype 1B (strain NCTC 13174 / 8081): hemA (A1JRU4)
- Yersinia pestis: hemA (Q8ZEX9)
- Yersinia pestis (strain Pestoides F): hemA (A4TJN8)
- Yersinia pestis bv. Antiqua (strain Angola): hemA (A9QZ09)
- Yersinia pestis bv. Antiqua (strain Antiqua): hemA (Q1C855)
- Yersinia pestis bv. Antiqua (strain Nepal516): hemA (Q1CJK2)
- Yersinia pseudotuberculosis serotype I (strain IP32953): hemA (Q66AX6)
- Yersinia pseudotuberculosis serotype O:1b (strain IP 31758): hemA (A7FIG2)
